lewisite
Homo sapiens, Comparative Toxicogenomics Database, MeSH C035965

Lewisite results in increased expression of protein:
- MMP1, PTGS2, S100A10, S100A11, S100A13, S100A14, S100A16, S100A4, S100A6, S100A7, S100A8, S100A9, S100P (PMID 39486569)

Lewisite results in decreased expression of protein:
- TNF (PMID 15868479)

Effects on cell and tissue processes:
- lewisite results in increased apoptotic chromosome condensation, in Epidermis, Tissues, Cells, Cultured, Keratinocytes (PMID 39486569)
- lewisite results in increased apoptotic process, in Epidermis, Tissues, Cells, Cultured, Keratinocytes (PMID 39486569)
- lewisite results in decreased cellular metabolic process, in Epidermis, Tissues, Cells, Cultured (PMID 39486569)
- lewisite results in increased chromatin remodeling, in Epidermis, Tissues, Cells, Cultured, Keratinocytes (PMID 39486569)
- lewisite results in increased necrotic cell death, in Epidermis, Tissues, Cells, Cultured, Keratinocytes (PMID 39486569)
- lewisite results in increased negative regulation of cell population proliferation, in Leukocytes (PMID 8593082)
- lewisite affects prostaglandin metabolic process, in Epidermis, Tissues, Cells, Cultured, Keratinocytes (PMID 39486569)
- [lewisite affects prostaglandin metabolic process] which results in increased abundance of Dinoprostone, in Epidermis, Tissues, Cells, Cultured, Keratinocytes (PMID 39486569)
